Organism: Pseudomonas aeruginosa PAO1
Location: Cytoplasmic
General function: single-species biofilm formation
Specific function: aminoacyl-tRNA editing activity

Protein: SadB (sadB, PA5346)